Type: protein
Organism: Homo sapiens

Curated causal relations that act on it:
1. ERK1/2 (protein family: MAPK3, MAPK1) up-regulates [this protein] by phosphorylation.
  Evidence (PMID 14993287; Homo sapiens; inferred from 70% family members): Epidermal growth factor activates m-calpain (calpain ii), at least in part, by extracellular signal-regulated kinase-mediated phosphorylation.We now show that erk directly phosphorylates and activates m-calpain both in vitro and in vivo. We identified serine 50 as required for epidermal growth factor (egf)-induced calpain activation in vitro and in vivo.
2. Gbeta (protein family: GNB5, GNB3, GNB1, GNB2, GNB4) up-regulates [this protein] by phosphorylation.
  Evidence (PMID 14993287; Homo sapiens; inferred from 70% family members): Epidermal growth factor activates m-calpain (calpain ii), at least in part, by extracellular signal-regulated kinase-mediated phosphorylation.We now show that erk directly phosphorylates and activates m-calpain both in vitro and in vivo. We identified serine 50 as required for epidermal growth factor (egf)-induced calpain activation in vitro and in vivo.
3. MAPK1 (Mitogen-activated protein kinase 1) up-regulates [this protein] by phosphorylation at Ser50 (GTLFQDPsFPAIPSA).
  Evidence (PMID 14993287; Homo sapiens): Epidermal growth factor activates m-calpain (calpain ii), at least in part, by extracellular signal-regulated kinase-mediated phosphorylation.We now show that erk directly phosphorylates and activates m-calpain both in vitro and in vivo. We identified serine 50 as required for epidermal growth factor (egf)-induced calpain activation in vitro and in vivo.
4. MAPK3 (Mitogen-activated protein kinase 3) up-regulates [this protein] by phosphorylation at Ser50 (GTLFQDPsFPAIPSA).
  Evidence (PMID 14993287; Homo sapiens): Epidermal growth factor activates m-calpain (calpain ii), at least in part, by extracellular signal-regulated kinase-mediated phosphorylation.We now show that erk directly phosphorylates and activates m-calpain both in vitro and in vivo. We identified serine 50 as required for epidermal growth factor (egf)-induced calpain activation in vitro and in vivo.
5. SRC (Proto-oncogene tyrosine-protein kinase Src) up-regulates the activity of [this protein] by phosphorylation at Tyr625 (RSGTMNSyEMRKALE).
  Evidence (PMID 35697802; in vitro): [this protein] itself was a bone fide substrate of SRC that was primarily phosphorylated at Y625 by SRC and exhibited increased proteolysis activity upon phosphorylation.
6. CAST (Calpastatin) down-regulates the activity of [this protein] by binding.
  Evidence (PMID 25969760; Homo sapiens, Alzheimer disease specific cell type): In addition to Ca2+, calpastatin has a key role in the regulation of calpain. Calpastatin, a heat-stable protein ranging from ~70 to ~140 kDa of apparent molecular weight depending on the cell type, is considered a specific endogenous inhibitor of calpains The calpastatin molecule contains four inhibitory units [75–77]. Each of these units binds to one calpain molecule [75–77]. Therefore, the ratio calpain/calpastatin plays a key role in the regulation of calpain activity [78–80]. The inhibitory effect of calpastatin requires Ca2+-dependent high-affinity binding to three sites of calpain
7. PRKACA (cAMP-dependent protein kinase catalytic subunit alpha) down-regulates [this protein] by phosphorylation at Thr370 (GNWRRGStAGGCRNY).
  Evidence (PMID 11909964; Homo sapiens): Activation of m-calpain (calpain ii) by epidermal growth factor is limited by protein kinase a phosphorylation of m-calpain.These Data point to a novel mechanism of negative control of calpain activation, direct phosphorylation by pka.

Regulated entity: CAPN2
Identifier: P17655
Protein name: Calpain-2 catalytic subunit